Phenobarbital
Caenorhabditis elegans, Comparative Toxicogenomics Database, MeSH D010634

Phenobarbital results in increased expression of mRNA:
- cyp-31A3 (PMID 11697852)
